kuguacin J
Homo sapiens, Comparative Toxicogenomics Database, MeSH C572783

Kuguacin J results in decreased expression of protein:
- BIRC5, CASP3, CCND1, CCNE1, CDK2, CDK4, PCNA (PMID 22266361)

Kuguacin J results in decreased secretion of protein alternative form:
- MMP2, MMP9, PLAU (PMID 22266361)

Kuguacin J results in decreased expression of mRNA:
- MMP14, MMP9 (PMID 22266361)
